MNXR200004: reaction in the MetaNetX namespace

Reaction: (4S,5S)-4-hydroxy-5-octylpyrrolidin-2-one (MNXM1559873) + a holo-[L-seryl-carrier protein ClbE] (MNXM1562796) + H(+) (MNXM1) = (3S,4S)-4-amino-3-hydroxydodecanoyl-[L-seryl-carrier protein ClbE] (MNXM1562640)
Mass and charge balanced.

The same reaction in each source database:
- MetaCyc RXN-23368: (3S,4S)-4-amino-3-hydroxydodecanoyl-[L-seryl-carrier protein ClbE] => (4S,5S)-4-hydroxy-5-octylpyrrolidin-2-one + a holo-[L-seryl-carrier protein ClbE] + H+
